beta-D-Gal-(1->4)-[alpha-L-Fuc-(1->3)]-alpha-D-GlcNAc-(1->2)-[alpha-D,D-Hep-(1->3)]3-alpha-D-Glu-(1->3)-[alpha-D-Glu-(1->6)]3-alpha-D,D-Hep-(1->3)-beta-L-Fuc-(1->3)-alpha-D-GlcNAc-diphospho-ditrans,octacis-undecaprenol (cpd47357) in ModelSEED biochemistry

formula C141H234N2O74P2, charge -2, mass 3203.316; SMILES CC(=O)N[C@H]1[C@@H](O[C@@H]2[C@@H](O[C@@H]3[C@H](O)[C@@H](O[C@@H]4[C@H](O)[C@@H](O[C@@H]5[C@@H](O)[C@@H](O[C@@H]6[C@@H](O)[C@@H](OC[C@H]7O[C@H](OC[C@H]8O[C@H](O[C@H](CO)[C@H]9O[C@H](O[C@H]%10[C@H](O)[C@@H](O[C@H]%11[C@H](O)[C@@H](CO)O[C@H](OP(=O)([O-])OP(=O)([O-])OC/C=C(/C)CC/C=C(/C)CC/C=C(/C)CC/C=C(/C)CC/C=C(/C)CC/C=C(/C)CC/C=C(/C)CC/C=C(/C)CC/C=C(\C)CC/C=C(\C)CCC=C(C)C)[C@@H]%11NC(C)=O)O[C@@H](C)[C@H]%10O)[C@@H](O)[C@@H](O)[C@@H]9O)[C@H](O)[C@@H](O)[C@@H]8O)[C@H](O)[C@@H](O)[C@@H]7O)O[C@H](CO)[C@H]6O)O[C@H](CO)[C@H]5O)O[C@H]([C@H](O)CO)[C@H]4O)O[C@H]([C@H](O)CO)[C@H]3O)O[C@H]([C@H](O)CO)[C@@H](O)[C@@H]2O)O[C@H](CO)[C@@H](O[C@@H]2O[C@H](CO)[C@H](O)[C@H](O)[C@H]2O)[C@@H]1O[C@@H]1O[C@@H](C)[C@@H](O)[C@@H](O)[C@@H]1O; InChIKey LALDZKFVCSJKKO-JDMIGJMYSA-L

MetaCyc CPD2DNV-34

Formed in:
- GDP-beta-L-fucose + beta-D-Gal-(1->4)-alpha-D-GlcNAc-(1->2)-[alpha-D,D-Hep-(1->3)]3-alpha-D-Glu-(1->3)-[alpha-D-Glu-(1->6)]3-alpha-D,D-Hep-(1->3)-beta-L-Fuc-(1->3)-alpha-D-GlcNAc-diphospho-ditrans,octacis-undecaprenol <=> GDP + H+ + beta-D-Gal-(1->4)-[alpha-L-Fuc-(1->3)]-alpha-D-GlcNAc-(1->2)-[alpha-D,D-Hep-(1->3)]3-alpha-D-Glu-(1->3)-[alpha-D-Glu-(1->6)]3-alpha-D,D-Hep-(1->3)-beta-L-Fuc-(1->3)-alpha-D-GlcNAc-diphospho-ditrans,octacis-undecaprenol (rxn60136)
Consumed in:
- UDP-N-acetylglucosamine + beta-D-Gal-(1->4)-[alpha-L-Fuc-(1->3)]-alpha-D-GlcNAc-(1->2)-[alpha-D,D-Hep-(1->3)]3-alpha-D-Glu-(1->3)-[alpha-D-Glu-(1->6)]3-alpha-D,D-Hep-(1->3)-beta-L-Fuc-(1->3)-alpha-D-GlcNAc-diphospho-ditrans,octacis-undecaprenol <=> UDP + H+ + alpha-D-GlcNAc-(1->2)-beta-D-Gal-(1->4)-[alpha-L-Fuc-(1->3)]-alpha-D-GlcNAc-(1->2)-[alpha-D,D-Hep-(1->3)]3-alpha-D-Glu-(1->3)-[alpha-D-Glu-(1->6)]3-alpha-D,D-Hep-(1->3)-beta-L-Fuc-(1->3)-alpha-D-GlcNAc-diphospho-ditrans,octacis-undecaprenol (rxn57185)